Reaction: N-Hydroxy-amino acid + Acceptor <=> 2-Oxoacid oxime + Reduced acceptor
KEGG reaction R04947

Equation:
N-Hydroxy-amino acid + Acceptor <=> 2-Oxoacid oxime + Reduced acceptor

Compounds:
* Acceptor (C00028)
* Reduced acceptor (C00030)
* N-Hydroxy-amino acid (C05710, C2H4NO3R)
* 2-Oxoacid oxime (C05718, C2H2NO3R)

Substrate-product pairs:
* N-Hydroxy-amino acid / 2-Oxoacid oxime (RC01247)

Enzymes:
* (EC 1.14.13.-)
